Reaction: dTDP-4-dehydro-6-deoxy-alpha-D-glucose (MNXM1363974) + NAD(P)H (MNXM162231) = NAD(P) (MNXM137) + dTDP-alpha-D-fucose (MNXM735394)
Not balanced or not checked.
Compounds:
- dTDP-4-dehydro-6-deoxy-alpha-D-glucose (MNXM1363974; chebi:57649), C16H22N2O15P2, charge -2, SMILES CC1=CN([C@H]2C[C@H](O)[C@@H](COP(=O)([O-])OP(=O)([O-])O[C@H]3O[C@H](C)C(=O)[C@H](O)[C@H]3O)O2)C(=O)NC1=O
- NAD(P)H (MNXM162231; metacycM:NADH-P-OR-NOP), C21H26N7O14P2*, charge -2, SMILES [*]O[C@@H]1[C@H](O)[C@@H](COP(=O)([O-])OP(=O)([O-])OC[C@H]2O[C@@H](N3C=CCC(C(N)=O)=C3)[C@H](O)[C@@H]2O)O[C@H]1N1C=NC2=C1N=CN=C2N
- NAD(P) (MNXM137; metacycM:NAD-P-OR-NOP), C21H25N7O14P2*, charge -1, SMILES [*]O[C@@H]1[C@H](O)[C@@H](COP(=O)([O-])OP(=O)([O-])OC[C@H]2O[C@@H]([N+]3=CC=CC(C(N)=O)=C3)[C@H](O)[C@@H]2O)O[C@H]1N1C=NC2=C(N)N=CN=C21
- dTDP-alpha-D-fucose (MNXM735394; chebi:73933), C16H24N2O15P2, charge -2, SMILES CC1=CN([C@H]2C[C@H](O)[C@@H](COP(=O)([O-])OP(=O)([O-])O[C@H]3O[C@H](C)[C@H](O)[C@H](O)[C@H]3O)O2)C(=O)NC1=O

The same reaction in each source database:
- MetaCyc: dTDP-alpha-D-fucopyranose + NAD(P)+ <= dTDP-4-dehydro-6-deoxy-alpha-D-glucopyranose + NAD(P)H + H+
- ModelSEED: dTDP-D-fucose + NAD-P-OR-NOP = H+ + dTDP-4-oxo-6-deoxy-D-glucose + NADH-P-OR-NOP

Names: dTDP-4-dehydro-6-deoxyglucose reductase
EC numbers: 1.1.1.266 (dTDP-4-dehydro-6-deoxyglucose reductase)
Source identifiers: MetaCyc RXN-14532, ModelSEED rxn45914
MetaNetX MNXR118752
